8-carboxy-8-demethylriboflavin 5'-phosphate + L-glutamate + 2 A + H2O = 8-amino-8-demethylriboflavin 5'-phosphate + 2-oxoglutarate + 2 AH2 + CO2
Rhea reaction RHEA:56180

Left side:
- 8-carboxy-8-demethylriboflavin 5'-phosphate [8-carboxy-8-demethylriboflavin 5'-phosphate(4−)]: CHEBI:139571; formula C17H15N4O11P, charge -4; SMILES Cc1cc2nc3c(=O)[n-]c(=O)nc-3n(C[C@H](O)[C@H](O)[C@H](O)COP(=O)([O-])[O-])c2cc1C(=O)[O-]
- L-glutamate [L-glutamate(1−)]: CHEBI:29985; formula C5H8NO4, charge -1; SMILES [NH3+][C@@H](CCC(=O)[O-])C(=O)[O-]
- H2O [water]: CHEBI:15377; formula H2O, charge 0; SMILES O
- 2 x A [hydrogen acceptor]: CHEBI:13193; formula R, charge 0; SMILES *
Right side:
- 8-amino-8-demethylriboflavin 5'-phosphate [8-amino-8-demethylriboflavin 5'-phosphate(3−)]: CHEBI:139569; formula C16H17N5O9P, charge -3; SMILES Cc1cc2nc3c(=O)[n-]c(=O)nc-3n(C[C@H](O)[C@H](O)[C@H](O)COP(=O)([O-])[O-])c2cc1N
- 2-oxoglutarate [2-oxoglutarate(2−)]: CHEBI:16810; formula C5H4O5, charge -2; SMILES O=C([O-])CCC(=O)C(=O)[O-]
- CO2 [carbon dioxide]: CHEBI:16526; formula CO2, charge 0; SMILES O=C=O
- 2 x AH2 [hydrogen donor]: CHEBI:17499; formula H2R, charge 0; SMILES [H]*[H]
Reaction SMILES (left to right): CC1=CC2=C(C=C1C(=O)[O-])N(C[C@H](O)[C@H](O)[C@H](O)COP(=O)([O-])[O-])C1=NC(=O)[N-]C(=O)C1=N2.[NH3+][C@@H](CCC(=O)[O-])C(=O)[O-].*.*.[H]O[H]>>CC1=CC2=C(C=C1N)N(C[C@H](O)[C@H](O)[C@H](O)COP(=O)([O-])[O-])C1=NC(=O)[N-]C(=O)C1=N2.O=C([O-])CCC(=O)C(=O)[O-].[H]*[H].[H]*[H].O=C=O
Status: approved, chemically balanced.
Cross-references: MetaCyc RXN-18507
Comment: RHEA:56180 part-of RHEA:54992

Literature: PMID:27331868, PMID:27981706, PMID:27062037
